Mir363 (MGI:MGI:3619370)
GO-CAM causal activity model. Organism: Mus musculus.

Annotated activities:
- Mir363 acts causally upstream of or within cellular response to leukemia inhibitory factor [PMID 20439489]
- Mir363 acts causally upstream of or within negative regulation of B cell apoptotic process [PMID 18329372]
- Mir363 acts causally upstream of or within negative regulation of apoptotic process [PMID 18329372]